Relations of Homo sapiens EEF1A1P11 in Comparative Toxicogenomics Database, through Pathway Commons

EEF1A1P11 is affected by butan-1-ol [PMID 29432896]; chloropicrin [PMID 26352163].